A compound

[Properties]
- Formula: C25H48N6O14
- Exact mass: 656.3229
- Mol weight: 656.6804

This compound is N3'-Acetylneomycin.
KEGG compound C02725

[Cross-references]
- PubChem: 5687
- ChEBI: 190269
- NIKKAJI: J2.214.811G
